Mammalian Hippo-YAP pathway
Cell type specificity of Hippo-YAP signaling in cardiac development and disease. Jin Guan, et al. J Mol Cell Cardiol. 2025 Oct;207(NA). PMC13138687, F1

Overview of the mammalian Hippo-YAP pathway. There are multiple recognized inputs that regulate the activity of the core signaling components of the Hippo-YAP pathway. These include soluble ligand-receptor signals via GPCRs (G-protein coupled receptors) and RTKs (receptor tyrosine kinases), interactions between the extracellular matrix (ECM) and mechanical forces that engage integrin signaling, and cell-cell interactions involving adherens and tight junctions. Intracellular regulation of MST1/2 and LATS1/2 is mediated by both positive (e.g. NF2, RASSF1 A, KIBRA, TAOKs, MAP4Ks) and inhibitory (e.g. STRIPAK/SLMAP, AJUBA) factors and influence YAP/TAZ inhibitory phosphorylation and ubiquitin-mediated proteasomal degradation. YAP/TAZ are also restrained in the cytosol through interactions with 14–3-3, AMOT, ZO (zonula occludens) proteins, and catenin-containing complexes. Activating tyrosine phosphorylation of YAP/TAZ is mediated by ABL, SRC, and YES kinases. Nuclear YAP/TAZ binds multiple transcription factors including but not limited to TEAD family members, SMADs, RUNX, and TBX5, to control gene expression. The figure was created with BioRender.com

Automatic matches of the figure's words to Homo sapiens gene names (unchecked): PDK1, RHOA, MARK4, FRMD6, NF2, MST1, SAV1, SLMAP, LATS1, AJUBA, AMOT, CDH1, SRC, TBX5
